Dnm3 (MGI:MGI:1341299)
Organism: Mus musculus
Type: Gene Ontology causal activity model

Annotated activities:
- Dnm3 has protein binding; input Dnm1; occurs in retina [PMID 23746204]
Other statements:
- Dnm3 (located in mitochondrion (part of brain)) [PMID 14651853]
- Dnm3 (located in mitochondrion (part of heart)) [PMID 14651853]
- Dnm3 (located in mitochondrion (part of liver)) [PMID 14651853]
- Dnm3 (located in mitochondrion (part of metanephros)) [PMID 14651853]
- Dnm3 (located in photoreceptor inner segment (part of retina)) [PMID 23746204]